Ezh2: innate immunity interactions
Curated in InnateDB. Organism: Mus musculus.

Ezh2 physically associates with Ifng promoter (physical association; Ifng DNA). chromatin immunoprecipitation assay, T-helper 1 cell, spleen, PMID 21624129
Ezh2 physically associates with Il4 promoter (physical association; Il4 DNA). chromatin immunoprecipitation assay, T-helper 2 cell, spleen, PMID 21624129
Ezh2 physically associates with the Ifng promoter (physical association; Ifng DNA). chromatin immunoprecipitation assay, T-helper 1 cell, PMID 21624129
Ezh2 physically associates with the Ifng promoter (physical association; Ifng DNA). chromatin immunoprecipitation assay, T-helper 2 cell, PMID 21624129
Ezh2 physically associates with the Il4 promoter (physical association; Il4 DNA). chromatin immunoprecipitation assay, T-helper 1 cell, PMID 21624129
Ezh2 physically associates with the Il4 promoter (physical association; Il4 DNA). chromatin immunoprecipitation assay, T-helper 2 cell, PMID 21624129